Reaction: 6 NADH (MNXM10) + 7 acetyl-CoA (MNXM1104266) + 6 FADH2 (MNXM1105762) + 18 H(+) (MNXM1) = tetradecanoyl-CoA (MNXM1104283) + 6 FAD (MNXM1364149) + 6 CoA (MNXM727276) + 6 NAD(+) (MNXM8) + 6 H2O (WATER)
Mass and charge balanced.

The same reaction in each source database:
- BiGG: 7 Acetyl-CoA + 6 Flavin adenine dinucleotide reduced + 6 H+ + 6 Nicotinamide adenine dinucleotide - reduced = 6 Coenzyme A + 6 Flavin adenine dinucleotide oxidized + 6 H2O H2O + 6 Nicotinamide adenine dinucleotide + Tetradecanoyl-CoA (n-C14:0CoA)
- VMH: 6 Water + 6 Nicotinamide adenine dinucleotide + 6 Coenzyme A + 6 Flavin adenine dinucleotide oxidized + Tetradecanoyl-CoA (n-C14:0CoA) => 6 h + 6 Nicotinamide adenine dinucleotide - reduced + 7 Acetyl-CoA + 6 Flavin adenine dinucleotide reduced

Names: Beta oxidation of long chain fatty acid

Source identifiers: BiGG FAOXC140, VMH FAOXC140
MetaNetX MNXR99281
